Ortholog: schwannomin-interacting protein 1
KEGG ortholog K24833
Symbol: SCHP1

## Functional classification
* KEGG Orthology (KO) > Brite Hierarchies > Protein families: signaling and cellular processes > Domain-containing proteins not elsewhere classified
* Domain-containing proteins not elsewhere classified > Other domain-containing proteins > Others

## Genes in model organisms
* Homo sapiens (human): IQCJ-SCHIP1, SCHIP1
* Mus musculus (house mouse): Iqschfp, Schip1
* Rattus norvegicus (rat): Schip1
* Danio rerio (zebrafish): schip1

## References
* Goutebroze L et al. Cloning and characterization of SCHIP-1, a novel protein interacting specifically with spliced isoforms and naturally occurring mutant NF2 proteins. Mol Cell Biol 20:1699-712 (2000) PMID:10669747
